HRI1 (SGD:S000004292)
Organism: Saccharomyces cerevisiae S288C
Type: Gene Ontology causal activity model

Annotated activities:
- HRI1 acts in protein targeting to membrane [PMID 12518317]
- HRI1 has no recorded molecular function [GO_REF:0000015]
Other statements:
- HRI1 (located in cytosol) [PMID 26928762]
- HRI1 (located in endoplasmic reticulum membrane) [PMID 12518317]